Reaction: trans-2-C18-CoA (MNXM5957) = 3-hydroxy-C18-CoA (MNXM6806)
Not balanced or not checked.
Compounds:
- trans-2-C18-CoA (MNXM5957; seedM:cpd16836)
- 3-hydroxy-C18-CoA (MNXM6806; seedM:cpd16771)

The same reaction in each source database:
- ModelSEED: 3-hydroxy-C18-CoA = trans-2-C18-CoA

Names: Model-specific reaction, involved in the elongation of fatty acids; Uelo_3

Source identifiers: ModelSEED rxn13165
MetaNetX MNXR151610
